Fetal skin
Organism: Homo sapiens
Source: UniProt tissue, tissue

Members (25):
- ASCL4, CNFN, EDARADD, FAP, HASPIN, IL1F10, LCE1A, LCE1B, LCE1C, LCE1D, LCE1E, LCE1F, LCE2A, LCE2B, LCE2C, LCE2D, LCE3A, LCE3B, LCE3C, LCE3D, LCE3E, LCE4A, LCE5A, P4HA3, PRRX2